GLPG1837
Rattus norvegicus, Comparative Toxicogenomics Database, MeSH C000706350

GLPG1837 results in increased activity of protein mutant form:
- Abcb11 (PMID 36142670)

Interactions in context:
- GLPG1837 inhibits the reaction [ABCB11 protein mutant form results in decreased transport of Taurocholic Acid] (PMID 36142670)
